Regulator: AICA-Ribotide
Type: chemical
Organism: Homo sapiens
Identifier: CID:16760280

Targets:
AICA-Ribotide (chemical) up-regulates PRKAA2 by chemical activation. PMID 19491292